toxoflavin biosynthesis protein ToxC
KEGG ortholog K20332
Symbol: toxC

Pathways
Quorum sensing (map02024)
